Level of organisation: Cellular
Cell type: hepatocyte
Organ: liver
Upstream events: Increase, cell proliferation (hepatocytes)
Downstream events: Increase, hepatocellular adenomas and carcinomas

Name: Increase, Clonal Expansion of Altered Hepatic Foci
Key event 1171, AOP-Wiki

Part of:
- PPARα activation leading to hepatocellular adenomas and carcinomas in rodents (AOP 37, as key event)

How it works:
-
More than 40 years ago, cancer biologists pounced on the Darwinian principles of mutation, selection, and clonal expansion to explain cancer evolution. The occurrence of altered clones of cells in the livers of animals was revealed by enzyme histochemistry with a resulting plethora of different types of clones including those positive for gamma-glutamyltranspeptidase (GGT), placental glutathione transferase and negative for APTase and glucose-6-phosphase (Glauert et al. 1986; Pitot, 1990; Scherer, 1987)
Mathematical models of clonal formation were developed soon after suffered from non-identifiability of parameters (Moolgavkar & Lubeck 2003; Connolly & Andersen 1991; Cox & Huber 2007). More recently, an examination of a clonal expansion model of cancer suggested a widely accepted model of clonal expansion appeared biologically implausible when compared to a model based on the concept of dysregulated hyperplasia (Bogen 2014).
Notwithstanding the vagaries of understanding and modeling early events in cancer pathogenesis, altered hepatic foci representing clones of presumably premalignant cells have been demonstrably observed as a precursor of rodent liver tumors. Oval cells are similar to fetal hepatoblasts and bipotential in that they can differentiate into either hepatocytes or cholantiocytes (Grompe 2013). primary oval cells from rats treated with PPARa activators differentiated into basophilic cells, similar to those in pre-neoplastic basophilic clones observed in chronic studies of PPARa activators (Kaplanski et al. 2000; Marsman & Popp, 1994). Continued activation of PPARα is necessary for focal enlargement and the formation of tumors (Grasl-Kraupp et al. 19931a, b, c; Isenberg et al. 1997; Corton et al. 2014).

How it is measured or detected:
Clonal expansion of altered hepatic foci is measure histologically as changes in the number of foci per volume of liver tissue or volume fraction of the liver (Marsman & Popp 1994; Isenberg et al. 1997; Kuwata et al. 2016)

Taxonomic applicability:
The occurrence and growth of altered hepatic foci have been measured primarily rodents as part of initiation-promotion studies or two-year bioassays (Dragan et al. 1991; Hendrich et al. 1987; Pitot et al. 1989).

References:
Conolly, R. B., & Andersen, M. E. (1991). Biologically based pharmacodynamic models: tools for toxicological research and risk assessment. Annu Rev Pharmacol Toxicol, 31, 503-523. https://doi.org/10.1146/annurev.pa.31.040191.002443
Corton, J. C., Cunningham, M. L., Hummer, T. B., Lau, C, Meek, B, Peters, JM, Popp, JA, Rhomberg, L, Seed, J., & Klaunig, J. E. (2014). Mode of action framework analysis for receptor-mediated toxicity: The peroxisome proliferator-activated receptor alpha (PPARŒ±) as a case study. Crit Rev Toxicol, 44(1), 1-49. https://doi.org/10.3109/10408444.2013.835784
Cox, L. A., & Huber, W. A. (2007). Symmetry, identifiability, and prediction uncertainties in multistage clonal expansion (MSCE) models of carcinogenesis. Risk Anal, 27(6), 1441-1453. https://doi.org/10.1111/j.1539-6924.2007.00980.x
Dragan, Y. P., Rizvi, T., Xu, Y. H., Hully, J. R., Bawa, N., Campbell, H. A. et al. (1991). An initiation-promotion assay in rat liver as a potential complement to the 2-year carcinogenesis bioassay. Fundam Appl Toxicol, 16(3), 525-547.
Glauert, H. P., & Pitot, H. C. (1986). Influence of dietary fat on the promotion of diethylnitrosamine-induced hepatocarcinogenesis in female rats. … of the Society for Experimental Biology …. https://journals.sagepub.com/doi/abs/10.3181/00379727-181-42283.
Grasl-Kraupp B, Huber W, Just W, et al. (1993a). Enhancement of peroxisomal enzymes, cytochrome P-452 and DNA synthesis in putative preneoplastic foci of rat liver treated with the peroxisome proliferator nafenopin. Carcinogenesis, 14, 1007–12.
Grasl-Kraupp B, Huber W, Timmermann-Trosiener I, Schulte-Hermann R. (1993b). Peroxisomal enzyme induction uncoupled from enhanced DNA synthesis in putative preneoplastic liver foci of rats treated with a single dose of the peroxisome proliferator nafenopin. Carcinogenesis, 14, 2435–7
Grasl-Kraupp B, Waldhor T, Huber W, Schulte-Hermann R. (1993c). Glutathione S-transferase isoenzyme patterns in different subtypes of enzyme-altered rat liver foci treated with the peroxisome proliferator nafenopin or with phenobarbital. Carcinogenesis, 14, 2407–12
Grompe, M. (2009). Adult Liver Stem Cells. In Essentials of Stem Cell Biology (pp. 285-298). Elsevier. https://www.sciencedirect.com/science/article/pii/B9780123747297000342
Hendrich, S., Campbell, H. A., & Pitot, H. C. (1987). Quantitative stereological evaluation of four histochemical markers of altered foci in multistage hepatocarcinogenesis in the rat. Carcinogenesis, 8(9), 1245-1250.
Isenberg JS, Kolaja KL, Ayoubi SA, et al. (1997). Inhibition of WY 14 643-induced hepatic lesion growth in mice by rotenone. Carcinogenesis, 18, 1511–9
Kaplanski, C., Pauley, C. J., Griffiths, T. G., Kawabata, T. T., & Ledwith, B. J. (2000). Differentiation of rat oval cells after activation of peroxisome proliferator-activated receptor alpha43. Cancer Res, 60(3), 580-587. https://pubmed.ncbi.nlm.nih.gov/10676640
Kuwata, K., Inoue, K., Ichimura, R., Takahashi, M., Kodama, Y., & Yoshida, M. (2016). Constitutive active/androstane receptor, peroxisome proliferator-activated receptor α, and cytotoxicity are involved in oxadiazon-induced liver tumor development in mice. Food Chem Toxicol, 88, 75-86.
Marsman, D. S., & Popp, J. A. (1994). Biological potential of basophilic hepatocellular foci and hepatic adenoma induced by the peroxisome proliferator, Wy-14,643. Carcinogenesis, 15(1), 111-117. https://doi.org/10.1093/carcin/15.1.111
Moolgavkar, S. H., & Luebeck, E. G. (2003). Multistage carcinogenesis and the incidence of human cancer. Genes Chromosomes Cancer, 38(4), 302-306. https://doi.org/10.1002/gcc.10264
Pitot, H. C., Campbell, H. A., Maronpot, R., Bawa, N., Rizvi, T. A., Xu, Y. H. et al. (1989). Critical parameters in the quantitation of the stages of initiation, promotion, and progression in one model of hepatocarcinogenesis in the rat. Toxicol Pathol, 17(4 Pt 1), 594-611; discussion 611.
Pitot, H. C., Dragan, Y., Xu, Y. H., & Pyron…, M. (1990). Role of altered hepatic foci in the stages of carcinogenesis. Progress in clinical …. https://europepmc.org/article/med/2196586.
Scherer, E. (1987). Relationship among histochemically distinguishable early lesions in multistep-multistage hepatocarcinogenesis. Mouse Liver Tumors. https://link.springer.com/chapter/10.1007/978-3-642-71617-1_7